MNXR201873: reaction in the MetaNetX namespace

Reaction: S-adenosyl-L-homocysteine + H(+) + eupatorin = S-adenosyl-L-methionine + cirsiliol
Mass and charge balanced.
Compounds:
- S-adenosyl-L-homocysteine (MNXM1102167; chebi:57856), C14H20N6O5S, charge 0, SMILES NC1=NC=NC2=C1N=CN2[C@@H]1O[C@H](CSCC[C@H]([NH3+])C(=O)[O-])[C@@H](O)[C@H]1O
- H(+) (MNXM1; mnx:PROTON), H, charge 1, SMILES [H+]
- eupatorin (MNXM52970; chebi:136666), C18H16O7, charge 0, SMILES COC1=CC2=C(C(=O)C=C(C3=CC(O)=C(OC)C=C3)O2)C(O)=C1OC
- S-adenosyl-L-methionine (MNXM1363767; chebi:59789), C15H23N6O5S, charge 1, SMILES C[S+](CC[C@H]([NH3+])C(=O)[O-])C[C@H]1O[C@@H](N2C=NC3=C2N=CN=C3N)[C@H](O)[C@@H]1O
- cirsiliol (MNXM46889; chebi:3719), C17H14O7, charge 0, SMILES COC1=CC2=C(C(=O)C=C(C3=CC(O)=C(O)C=C3)O2)C(O)=C1OC

The same reaction in each source database:
- Rhea 73259: cirsiliol + S-adenosyl-L-methionine = eupatorin + S-adenosyl-L-homocysteine + H(+)
